Organism: Roseburia intestinalis L1-82
Source: RegPrecise 3
Regulator type: Transcription factor
Regulation mode: repressor
Size: 2 genes in 1 operons
Method: comparative genomics reconstruction; positions are relative to the first gene's start codon

Regulated operons:
- nrdD-nrdD. Site: ACACAATATATTGTAT at -95 (score 5.9). Genes: nrdD (ROSINTL182_03097): Ribonucleotide reductase of class III (anaerobic), large subunit (EC 1.17.4.2); nrdD (ROSINTL182_03098): Ribonucleotide reductase of class III (anaerobic), large subunit (EC 1.17.4.2).

Regulon: NrdR regulon
Biological process: Deoxyribonucleotide biosynthesis
Effector: Deoxyribonucleotides
Regulator family: NrdR
Regulator locus tag: ROSINTL182_01391
Regulog: NrdR - Clostridia-3
